# PMP2 mutation
KEGG variant 5375v1, Homo sapiens
Type: Loss of function
Gene: PMP2  peripheral myelin protein 2

## Variations
  mutations; OmimVar: 170715

## Networks
  IgSF CAM signaling (nt06546)

## Diseases
  Charcot-Marie-Tooth disease (H00264)

## References
  Gonzaga-Jauregui C et al. Exome Sequence Analysis Suggests that Genetic Burden Contributes to Phenotypic Variability and Complex Neuropathy. Cell Rep 12:1169-83 (2015) doi:10.1016/j.celrep.2015.07.023
